# AzrR regulon

Organism: Shewanella piezotolerans WP3
Source: RegPrecise 3
Regulator type: Transcription factor
Regulation mode: repressor
Size: 3 genes in 2 operons
Method: comparative genomics reconstruction; positions are relative to the first gene's start codon

Regulated operons:
- azrR. Site: CTTTACATAATAAAGTAAAG at -80 (score 6.3). Genes: azrR (swp_0892): putative transcriptional regulator of azoreductase, AsnC family.
- azr-SO3586. Site: CTTTACTTTATTATGTAAAG at -64 (score 6.3). Genes: azr (swp_0891): NADPH-dependent FMN reductase; SO3586 (swp_0890): Glyoxalase family protein.

Biological process: Superoxide stress response
Effector: Paraquat
Regulator family: [Other]
Regulator locus tag: swp_0892
Regulog: AzrR - Shewanellaceae
